L-valine biosynthesis in Gamma-proteobacterium EBAC31A08

Class: Amino-acid biosynthesis

Sub-pathway: L-valine from pyruvate
Step 2 of 4: Ketol-acid reductoisomerase (NADP(+)), gene ilvC, UniProt Q9F7L6, EC 1.1.1.86
  (2R)-2,3-dihydroxy-3-methylbutanoate + NADP(+) = (2S)-2-acetolactate + NADPH + H(+) [RHEA:22068]
  (2R,3R)-2,3-dihydroxy-3-methylpentanoate + NADP(+) = (S)-2-ethyl-2-hydroxy-3-oxobutanoate + NADPH + H(+) [RHEA:13493]
  Cofactors: Mg(2+)
  Function: Involved in the biosynthesis of branched-chain amino acids (BCAA). Catalyzes an alkyl-migration followed by a ketol-acid reduction of (S)-2-acetolactate (S2AL) to yield (R)-2,3-dihydroxy-isovalerate. In the isomerase reaction, S2AL is rearranged via a Mg-dependent methyl migration to produce 3-hydroxy-3-methyl-2-ketobutyrate (HMKB). In the reductase reaction, this 2-ketoacid undergoes a metal-dependent reduction by NADPH to yield (R)-2,3-dihydroxy-isovalerate.
  Evidence for the pathway: by sequence model
